# 2,3,4,5,6-Pentachlorobiphenyl
KEGG compound C14366
Also called: PCB 116

[Properties]
  Formula: C12H5Cl5
  Exact mass: 323.8834
  Mol weight: 326.4331

[Cross-references]
  CAS: 18259-05-7
  PubChem: 17395366
  ChEBI: 34219
  NIKKAJI: J147.967I
